# Dihydromacarpine
KEGG compound C05316
Also called: 13,14-Dihydro-5,7-dimethoxy-13-methyl-[1,3]benzodioxolo[5,6-c]-1,3-dioxolo[4,5-i]phenanthridine

Properties:
* Formula: C22H19NO6
* Exact mass: 393.1212
* Mol weight: 393.39

Reactions:
* S-Adenosyl-L-methionine + 12-Hydroxydihydrochelirubine <=> S-Adenosyl-L-homocysteine + Dihydromacarpine + H+ (R04705, EC 2.1.1.120)
* Dihydromacarpine + Oxygen + H+ <=> Macarpine + Hydrogen peroxide (R04768, EC 1.5.3.12)

Pathways:
* Isoquinoline alkaloid biosynthesis (map00950)
* Metabolic pathways (map01100)
* Biosynthesis of secondary metabolites (map01110)

Classification:
* Phytochemical compounds > Alkaloids > Alkaloids derived from tyrosine > Isoquinoline alkaloids

Cross-references:
* CAS: 77785-12-7
* PubChem: 7698
* KNApSAcK: C00024644 C00028198
* NIKKAJI: J613.285E
